Organism: Cryptococcus deneoformans (strain JEC21 / ATCC MYA-565) (Cryptococcus neoformans var. neoformans serotype D)

Member: E3 ubiquitin-protein ligase BRE1, gene BRE1 (CNI02470), UniProt P0CQ62, EC 2.3.2.27
  S-ubiquitinyl-[E2 ubiquitin-conjugating enzyme]-L-cysteine + [acceptor protein]-L-lysine = [E2 ubiquitin-conjugating enzyme]-L-cysteine + N(6)-ubiquitinyl-[acceptor protein]-L-lysine.
  Location: Nucleus
Member: Peptidyl-prolyl cis-trans isomerase-like 2, gene CYP8 (CNJ00200), UniProt P0CP90, EC 2.3.2.27, 5.2.1.8
  [protein]-peptidylproline (omega=180) = [protein]-peptidylproline (omega=0) [RHEA:16237]
  S-ubiquitinyl-[E2 ubiquitin-conjugating enzyme]-L-cysteine + [acceptor protein]-L-lysine = [E2 ubiquitin-conjugating enzyme]-L-cysteine + N(6)-ubiquitinyl-[acceptor protein]-L-lysine.
  Location: Nucleus
  Function: May catalyze the cis-trans isomerization of proline imidic peptide bonds in oligopeptides thereby assisting the folding of proteins. May also function as a chaperone, playing a role in intracellular transport of proteins. May also have a protein ubiquitin ligase activity acting as an E3 ubiquitin protein ligase or as a ubiquitin-ubiquitin ligase promoting elongation of ubiquitin chains on proteins.
  Evidence for the pathway: by similarity
Member: DNA-dependent ATPase/E3 ubiquitin-protein ligase RAD5, gene RAD5 (CNA02850), UniProt P0CQ66, EC 2.3.2.27, 3.6.4.-
  S-ubiquitinyl-[E2 ubiquitin-conjugating enzyme]-L-cysteine + [acceptor protein]-L-lysine = [E2 ubiquitin-conjugating enzyme]-L-cysteine + N(6)-ubiquitinyl-[acceptor protein]-L-lysine.
  ATP + H2O => ADP + phosphate + H(+) [RHEA:13065]
  Cofactors: Mg(2+), Mn(2+), Ca(2+)
  Location: Nucleus. Chromosome
  Evidence for the pathway: by similarity
Member: Ubiquitin-conjugating enzyme E2 2, gene UBC2 (CNA08010), UniProt P0CS16, EC 2.3.2.23
  S-ubiquitinyl-[E1 ubiquitin-activating enzyme]-L-cysteine + [E2 ubiquitin-conjugating enzyme]-L-cysteine = [E1 ubiquitin-activating enzyme]-L-cysteine + S-ubiquitinyl-[E2 ubiquitin-conjugating enzyme]-L-cysteine.
  Location: Cytoplasm. Nucleus
  Evidence for the pathway: by sequence model

Pathway: protein ubiquitination (protein modification) in Cryptococcus deneoformans (strain JEC21 / ATCC MYA-565) (Cryptococcus neoformans var. neoformans serotype D).
